MNXR114272: malonyl-CoA C-acyl transferase (1,3,6,8-tetrahydroxynaphthalene forming)

Reaction: 5 malonyl-CoA + 5 H(+) = 5 CO2 + naphthalene-1,3,6,8-tetrol + 5 CoA + H2O
Mass and charge balanced.
Compounds:
- malonyl-CoA (MNXM1106093; chebi:57384), C24H33N7O19P3S, charge -5, SMILES CC(C)(COP(=O)([O-])OP(=O)([O-])OC[C@H]1O[C@@H](N2C=NC3=C2N=CN=C3N)[C@H](O)[C@@H]1OP(=O)([O-])[O-])[C@@H](O)C(=O)NCCC(=O)NCCSC(=O)CC(=O)[O-]
- H(+) (MNXM1; mnx:PROTON), H, charge 1, SMILES [H+]
- CO2 (MNXM13; chebi:16526), CO2, charge 0, SMILES O=C=O
- naphthalene-1,3,6,8-tetrol (MNXM3320; chebi:18365), C10H8O4, charge 0, SMILES OC1=CC2=CC(O)=CC(O)=C2C(O)=C1
- CoA (MNXM727276; chebi:57287), C21H32N7O16P3S, charge -4, SMILES CC(C)(COP(=O)([O-])OP(=O)([O-])OC[C@H]1O[C@@H](N2C=NC3=C2N=CN=C3N)[C@H](O)[C@@H]1OP(=O)([O-])[O-])[C@@H](O)C(=O)NCCC(=O)NCCS
- H2O (WATER; mnx:WATER), H2O, charge 0, SMILES [H]O[H]
EC numbers: 2.3.1.233 (1,3,6,8-tetrahydroxynaphthalene synthase)

The same reaction in each source database:
- KEGG R10965 (malonyl-CoA C-acyl transferase (1,3,6,8-tetrahydroxynaphthalene forming)): 5 Malonyl-CoA <=> 1,3,6,8-Naphthalenetetrol + 5 CoA + 5 CO2 + H2O
- MetaCyc RXN-9931: 5 malonyl-CoA + 5 H+ => 1,3,6,8-naphthalenetetrol + 5 CO2 + 5 coenzyme A + H2O
- Rhea 41524: 5 malonyl-CoA + 5 H(+) = naphthalene-1,3,6,8-tetrol + 5 CO2 + 5 CoA + H2O
- ModelSEED rxn41997: 5 H+ + 5 Malonyl-CoA = H2O + 5 CoA + 5 CO2 + 1,3,6,8-Naphthalenetetrol
